Target: GPR171
Organism: Homo sapiens
Identifier: O14626
Protein name: G protein-coupled receptor 171

Regulation collected from pathway and interaction resources:
1. PCSK1N (ProSAAS) acts on GPR171 [CellTalkDB, HPMR; PMID 31308196]
2. FOXP3 (Forkhead box protein P3) regulates transcription of GPR171 [HTRIdb; PMID 20554955]

Intercellular roles and location: cell surface, extracellular, plasma membrane, plasma membrane transmembrane, receptor, transmembrane